Scheme depicting a molecular pathway by which Cdc25A is induced/activated and promotes neuron death in disease and development
Cdc25A phosphatase: a key cell cycle protein that regulates neuron death in disease and development. Subhas Chandra Biswas, et al. Cell Death Dis. 2017 Mar;8(3):e2692. PMC5386521, F1

Scheme depicting a molecular pathway by which Cdc25A is induced/activated and promotes neuron death in disease and development. In healthy cells, Akt phosphorylates FoxO transcription factors and retains them in the cytosol. miR-21, a microRNA that suppresses Cdc25A expression and that is negatively regulated by FoxO3a, remains elevated in the nucleus to block the apoptotic cell cycle pathway. Aβ treatment and NGF deprivation inhibit neuronal Akt signalling. When Akt signalling is suppressed, FoxO proteins are activated and translocate to the nucleus. FoxO3a downregulates miR-21 and thereby upregulates Cdc25A. Elevated and activated Cdc25A leads to Cdk4 activation and subsequent Rb phosphorylation, expression of E2F-responsive genes such as B- and C-myb, induction of Bim, caspase activation and neuron death

Automatic matches of the figure's words to Homo sapiens gene names (unchecked): MIR21, CDC25A, CDK4, MYB
